Relations of Homo sapiens HPCAL1 in Comparative Toxicogenomics Database, through Pathway Commons
Pathway Commons computed the links between genes from records about chemicals. Many just mean that two genes share a chemical or a treatment in the cited papers.

HPCAL1 has its expression controlled by ESR2 [PMID 19059307]; NOG [PMID 27188386]; TGFB1 [PMID 30165855].
HPCAL1 is affected by 17beta-estradiol [PMID 22574217, 30165855]; 2-palmitoylglycerol [PMID 37199045]; 4,4'-sulfonyldiphenol [PMID 31601247]; Aflatoxin B2 alpha [PMID 30157460]; Arsenic [PMID 25304211]; Arsenic Trioxide [PMID 15894607, 20458559]; N-nitrosodimethylamine [PMID 17547211, 25380136]; Resveratrol [PMID 23557933]; Selenium [PMID 19244175]; Vitamin E [PMID 19244175]; Zinc deficiency [PMID 18356318]; aflatoxin B1 [PMID 30157460]; all-trans-retinoic acid [PMID 15894607, 20488242, 33167477]; ammonium chloride [PMID 36617552]; amosite asbestos [PMID 32062310]; aristolochic acid A [PMID 33212167]; benzo[a]pyrene [PMID 27901495, 30157460]; benzo[a]pyrene diol epoxide I [PMID 19150397]; benzo[e]pyrene [PMID 30157460]; bis(2-ethylhexyl) phthalate [PMID 31163220]; bisphenol A [PMID 30903817, 31601247]; cadmium atom [PMID 35301059]; cisplatin [PMID 19561079]; cobalt dichloride [PMID 19320972]; cocaine [PMID 15009677].
HPCAL1 is affected by copper(II) sulfate [PMID 19549813]; cyclosporin A [PMID 20106945, 25562108]; desloratadine [PMID 36617552]; dorsomorphin [PMID 27188386]; doxorubicin [PMID 29803840]; fulvestrant [PMID 31601247]; ivermectin [PMID 32959892]; lead(0) [PMID 28903495]; methapyrilene [PMID 30157460]; nickel sulfate [PMID 22714537]; ouabain [PMID 17268060]; potassium dichromate [PMID 23718831]; raloxifene hydrochloride [PMID 19059307]; sodium arsenite [PMID 22714537]; sodium dodecyl sulfate [PMID 31734321]; sunitinib [PMID 31533062]; tamoxifen [PMID 19059307]; tris(2-butoxyethyl) phosphate [PMID 29024780]; urethane [PMID 28818685]; valproic acid [PMID 21427059, 23179753, 25979313, 26272509, 27188386, 28001369 and 1 more]; vorinostat [PMID 17593366].